Receptor: NRXN2
Organism: Homo sapiens
Protein name: Neurexin-2

Ligands in cell-cell communication lists:
1. NLGN2 (Neuroligin-2): listed by Baccin 2019 (via LIANA), CellPhoneDB v5, CellTalkDB, Cellinker (via LIANA), ConnectomeDB2025, EMBRACE (via LIANA), LIANA consensus, LRdb, NicheNet v1, NicheNet v2, OmniPath ligrecextra, Ramilowski 2015, connectomeDB2020, iTALK; Signaling by Neuroligin; ligand-receptor; plasma membrane ligand; inferred from the human pair; literature supported; stimulation; PMID 29100073, 8576240, 21424692, 18923512
2. NLGN3 (Neuroligin-3): listed by Baccin 2019 (via LIANA), CellPhoneDB v5, CellTalkDB, Cellinker (via LIANA), ConnectomeDB2025, EMBRACE (via LIANA), LIANA consensus, LRdb, NicheNet v1, NicheNet v2, OmniPath ligrecextra, Ramilowski 2015, connectomeDB2020, iTALK; Signaling by Neuroligin; ligand-receptor; plasma membrane ligand; inferred from the human pair; literature supported; stimulation; PMID 29100073, 8576240, 18923512
3. NXPH1 (Neurexophilin-1): listed by Baccin 2019 (via LIANA), CellTalkDB, Cellinker (via LIANA), ConnectomeDB2025, EMBRACE (via LIANA), HPMR (via LIANA), LIANA consensus, LRdb, NicheNet v1, NicheNet v2, OmniPath ligrecextra, Ramilowski 2015, connectomeDB2020, iTALK; secreted ligand; inferred from the human pair; literature supported; stimulation; PMID 26198319, 32196115, 9856994, 31566781
4. NLGN1 (Neuroligin-1): listed by Baccin 2019 (via LIANA), CellPhoneDB v5, CellTalkDB, ConnectomeDB2025, EMBRACE (via LIANA), LIANA consensus, LRdb, NicheNet v1, NicheNet v2, OmniPath ligrecextra, Ramilowski 2015, connectomeDB2020, iTALK; Signaling by Neuroligin; ligand-receptor; plasma membrane ligand; inferred from the human pair; literature supported; predicted; stimulation; PMID 29100073, 7736595, 8576240, 18923512
5. NXPH3 (Neurexophilin-3): listed by Baccin 2019 (via LIANA), CellTalkDB, Cellinker (via LIANA), ConnectomeDB2025, EMBRACE (via LIANA), LIANA consensus, LRdb, NicheNet v1, NicheNet v2, OmniPath ligrecextra, Ramilowski 2015, connectomeDB2020, iTALK; secreted ligand; inferred from the human pair; literature supported; stimulation; PMID 26198319, 9856994, 31566781
6. AFDN (Afadin): listed by CellTalkDB, Cellinker (via LIANA), OmniPath ligrecextra; PMID 9707552
7. MLLT4: listed by LRdb, Ramilowski 2015, iTALK; literature supported; PMID 9707552
8. CLSTN3 (Calsyntenin-3): listed by CellPhoneDB v5, ConnectomeDB2025; Signaling by Calsyntenin; ligand-receptor; inferred from the human pair; PMID 29100073, 32434929
9. LRRTM1 (Leucine-rich repeat transmembrane neuronal protein 1): listed by CellPhoneDB v5, ConnectomeDB2025; Signaling by Leucine-Rich Repeat Transmembrane Neuronal Protein; ligand-receptor; inferred from the human pair; PMID 29100073, 20519524
10. LRRTM2 (Leucine-rich repeat transmembrane neuronal protein 2): listed by CellPhoneDB v5, ConnectomeDB2025; Signaling by Leucine-Rich Repeat Transmembrane Neuronal Protein; ligand-receptor; inferred from the human pair; PMID 29100073, 20519524, 21424692
11. NLGN4X (Neuroligin-4, X-linked): listed by CellPhoneDB v5, NicheNet v2; Signaling by Neuroligin; ligand-receptor; PMID 29100073
12. NLGN4Y (Neuroligin-4, Y-linked): listed by CellPhoneDB v5, NicheNet v2; Signaling by Neuroligin; ligand-receptor; PMID 29100073
13. ADGRL1 (Adhesion G protein-coupled receptor L1): listed by ConnectomeDB2025; most lists have ligand and receptor the other way round; inferred from the human pair; PMID 22262843
14. CBLN1 (Cerebellin-1): listed by ConnectomeDB2025; inferred from the human pair; PMID 36395107
15. CLSTN1 (Calsyntenin-1): listed by CellPhoneDB v5; Signaling by Calsyntenin; ligand-receptor; PMID 29100073
16. CLSTN2 (Calsyntenin-2): listed by CellPhoneDB v5; Signaling by Calsyntenin; ligand-receptor; PMID 29100073
17. DAG1 (Dystroglycan 1): listed by ConnectomeDB2025; most lists have ligand and receptor the other way round; inferred from the human pair; PMID 11470830
18. FGFR4 (Fibroblast growth factor receptor 4): listed by Cellinker (via LIANA)
19. FGFRL1 (Fibroblast growth factor receptor-like 1): listed by NicheNet v2
20. IGSF21 (Immunoglobulin superfamily member 21): listed by NicheNet v2
21. LRRTM3 (Leucine-rich repeat transmembrane neuronal protein 3): listed by CellPhoneDB v5; Signaling by Leucine-Rich Repeat Transmembrane Neuronal Protein; ligand-receptor; PMID 29100073
22. LRRTM4 (Leucine-rich repeat transmembrane neuronal protein 4): listed by CellPhoneDB v5; Signaling by Leucine-Rich Repeat Transmembrane Neuronal Protein; ligand-receptor; PMID 29100073
23. PTPRT (Receptor-type tyrosine-protein phosphatase T): listed by NicheNet v1; predicted
24. SIGLEC8 (Sialic acid-binding Ig-like lectin 8): listed by NicheNet v2
25. TNFRSF11B (Tumor necrosis factor receptor superfamily member 11B): listed by Cellinker (via LIANA)